BIFBRE_03467 regulon
Bifidobacterium breve DSM 20213, RegPrecise 3

Biological process: Carbohydrate metabolism
Regulator family: LacI
Regulator locus tag: BIFBRE_00795
Regulog: BIFBRE_03467 - Bifidobacteriaceae
Regulator type: Transcription factor
Size: 1 genes in 1 operons
Method: comparative genomics reconstruction; positions are relative to the first gene's start codon

Regulated operons:
Operon BIFBRE_00793
  Site: CGTCGA-(5)-TCGAAA at -118 (score 8.5)
  BIFBRE_00793: ABC-type sugar transport system, periplasmic component
